# Nabumetone (JP19/USP/INN)
KEGG drug D00425
Also called: Relafen (TN)

Properties:
Formula: C15H16O2
Exact mass: 228.1150
Mol weight: 228.29

Efficacy:
Analgesic, Anti-inflammatory, COX inhibitor

Targets:
PTGS2 (COX2)
PTGS1 (COX1)

Pathways of the targets:
Arachidonic acid metabolism (hsa00590)

Class:
Anti-inflammatory
DG01504  Nonsteroidal anti-inflammatory drug (NSAID)
DG01922  Selective COX2 inhibitor

Products:
NABUMETONE (A-S Medication Solutions), NABUMETONE (A-S Medication Solutions), NABUMETONE (ANI Pharmaceuticals), NABUMETONE (Actavis Pharma), NABUMETONE (Advanced Rx Pharmacy of Tennessee), NABUMETONE (Advanced Rx of Tennessee), NABUMETONE (Advanced Rx of Tennessee), NABUMETONE (American Health Packaging), NABUMETONE (Asclemed USA), NABUMETONE (Bryant Ranch Prepack), NABUMETONE (Bryant Ranch Prepack), NABUMETONE (Bryant Ranch Prepack), NABUMETONE (Bryant Ranch Prepack), NABUMETONE (Bryant Ranch Prepack), NABUMETONE (Bryant Ranch Prepack), NABUMETONE (Bryant Ranch Prepack), NABUMETONE (Bryant Ranch Prepack), NABUMETONE (Bryant Ranch Prepack), NABUMETONE (Bryant Ranch Prepack), NABUMETONE (Bryant Ranch Prepack), NABUMETONE (Bryant Ranch Prepack), NABUMETONE (Chartwell RX), NABUMETONE (Cipla USA), NABUMETONE (Exelan Pharmaceuticals), NABUMETONE (LGM PHARMA SOLUTIONS), NABUMETONE (Lupin Pharmaceuticals), NABUMETONE (Northwind Health Company), NABUMETONE (Northwind Health Company), NABUMETONE (Northwind Health Company), NABUMETONE (PD-Rx Pharmaceuticals), NABUMETONE (PD-Rx Pharmaceuticals), NABUMETONE (PD-Rx Pharmaceuticals), NABUMETONE (Preferred Pharmaceuticals), NABUMETONE (Preferred Pharmaceuticals), NABUMETONE (Proficient Rx LP), NABUMETONE (Proficient Rx LP), NABUMETONE (Proficient Rx LP), NABUMETONE (Proficient Rx LP), NABUMETONE (Quality Care Products), NABUMETONE (Quality Care Products), NABUMETONE (REMEDYREPACK), NABUMETONE (REMEDYREPACK), NABUMETONE (Redpharm Drug), NABUMETONE (ScieGen Pharmaceuticals), NABUMETONE (St. Mary's Medical Park Pharmacy), NABUMETONE (St. Mary's Medical Park Pharmacy), NABUMETONE (Westminster Pharmaceuticals), NABUMETONE (direct rx), RELAFEN DS (Carwin Pharmaceutical Associates)

Classification:
Anatomical Therapeutic Chemical (ATC) classification > M MUSCULO-SKELETAL SYSTEM > M01 ANTIINFLAMMATORY AND ANTIRHEUMATIC PRODUCTS > M01A ANTIINFLAMMATORY AND ANTIRHEUMATIC PRODUCTS, NON-STEROIDS > M01AX Other antiinflammatory and antirheumatic agents, non-steroids > M01AX01 Nabumetone
USP drug classification > Analgesics > Nonsteroidal Anti-inflammatory Drugs > Nabumetone
Therapeutic category of drugs in Japan > 1  Agents affecting nervous system and sensory organs > 11  Agents affecting central nervous system > 114  Antipyretics and analgesics, anti-inflammatory agents > 1149  Others
Drug groups > Anti-inflammatory > DG01504  Nonsteroidal anti-inflammatory drug (NSAID) > DG01922  Selective COX2 inhibitor
Drug classes > Anti-inflammatory > DG01504  Nonsteroidal anti-inflammatory drug (NSAID)
Target-based classification of drugs > Enzymes > Oxidoreductases (EC1) > Prostaglandin synthase > PTGS1 (COX1)
Target-based classification of drugs > Enzymes > Oxidoreductases (EC1) > Prostaglandin synthase > PTGS2 (COX2)
Drugs listed in the Japanese Pharmacopoeia > Chemicals

Comment:
Therapeutic category: 1149
ATC code: M01AX01
Product: D00425<JP/US>

Cross-references:
CAS: 42924-53-8
PubChem: 7847491
ChEBI: 7443
PDB-CCD: NBO[PDBj]
LigandBox: D00425
J-GLOBAL: J16.442I
